LINC00862 (Homo sapiens): relations recorded in Comparative Toxicogenomics Database

LINC00862 is affected by cisplatin [PMID 27392435]; cyclosporin A [PMID 27989131]; fipronil [PMID 28991164]; methylisothiazolinone [PMID 31629900].